MNXR100417: Glycophosphatidylinositol (GPI) deacylase, endoplasmic reticulum

Reaction: hexadecanoate (MNXM108) + Deacylated-(phosphoethanolaminyl-dimannosyl),(phosphoethanolaminyl)-mannosyl-glucosaminyl-acylphosphatidylinositol (MNXM17161) = (phosphoethanolaminyl-dimannosyl),(phosphoethanolaminyl)-mannosyl-glucosaminyl-acylphosphatidylinositol (MNXM9492) + H2O (WATER)
Not balanced or not checked.

The same reaction in each source database:
- BiGG GPIDA2er (Glycophosphatidylinositol (GPI) deacylase, endoplasmic reticulum): H+ + Deacylated-(phosphoethanolaminyl-dimannosyl),(phosphoethanolaminyl)-mannosyl-glucosaminyl-acylphosphatidylinositol + Hexadecanoate (n-C16:0) = H2O H2O + (phosphoethanolaminyl-dimannosyl),(phosphoethanolaminyl)-mannosyl-glucosaminyl-acylphosphatidylinositol
